Persulfurated-L-cysteine-desulfurases (cpd27847) in ModelSEED biochemistry

formula C3H5NOR2S2, charge 0; SMILES *[NH2+][C@@H](CS[S-])C(*)=O

Synonyms: 3-disulfanylalanine residue; S-sulfanyl-L-cysteine residue; a [bis(guanylyl molybdopterin) cofactor chaperone]-S-sulfanyl-L-cysteine; a [cytidylyl molybdenum cofactor chaperone]-S-sulfanyl-L-cysteine; a [molybdopterin synthase sulfurtransferase]-S-sulfanyl-L-cysteine; a [molybdopterin synthase sulfurtransferase]-L-cysteine persulfide; a [tRNA-uridine 2-sulfurtransferase]-S-sulfanyl-L-cysteine; a persulfurated L-cysteine desulfurase

MetaCyc MCD-Chaperone-Cys-Persulfide, MOCS3-Cysteine-Persulfide, MnmA-Sulfanyl-Cysteine; ChEBI 61963

Formed in:
- L-Cysteine + L-Cysteine-Desulfurases <=> L-Alanine + H+ + Persulfurated-L-cysteine-desulfurases (rxn26037, EC 2.8.1.7)
- C15812 <=> Persulfurated-L-cysteine-desulfurases (rxn57219)
- L-Cysteine-Desulfurases + TusE-S-sulfanylcysteine <=> Persulfurated-L-cysteine-desulfurases + TusE-L-cysteine (rxn60146)
Consumed in:
- H+ + Carboxyadenylated-MPT-synthases + Persulfurated-L-cysteine-desulfurases <=> AMP + L-Cysteine-Desulfurases + Thiocarboxylated-MPT-synthases (rxn22934, EC 2.8.1.11)
- 2 H+ + Persulfurated-L-cysteine-desulfurases + Sulfur-Acceptors <=> L-Cysteine-Desulfurases + Sulfurated-Sulfur-Acceptors (rxn23022)
- H+ + Adenylated-ThiS-Proteins + Persulfurated-L-cysteine-desulfurases <=> AMP + L-Cysteine-Desulfurases + Thiocarboxyadenylated-ThiS-Proteins (rxn23050)
- Persulfurated-L-cysteine-desulfurases + D-form-FeS-Cluster-Scaffold-Proteins <=> S-CD-Apo-SP-Complex (rxn47132)
- Carboxyadenylated-MPT-synthases + Donor-H2 + Persulfurated-L-cysteine-desulfurases <=> AMP + H+ + Acceptor + L-Cysteine-Desulfurases + Thiocarboxylated-MPT-synthases (rxn57874)
- ATP + Donor-H2 + Persulfurated-L-cysteine-desulfurases + tRNA-uridine34 <=> PPi + AMP + H+ + Acceptor + L-Cysteine-Desulfurases + tRNA-2-thiouridine34 (rxn58609)
- Donor-H2 + Persulfurated-L-cysteine-desulfurases + a [bis(guanylyl molybdopterin) cofactor chaperone]-bis(guanylyl molybdopterin) cofactor <=> H2O + Acceptor + L-Cysteine-Desulfurases + sulfo-bis(guanylyl molybdopterin) cofactor (rxn60328)